Organism: Caldanaerobacter subterraneus subsp. tengcongensis (strain DSM 15242 / JCM 11007 / NBRC 100824 / MB4) (Thermoanaerobacter tengcongensis)

Sub-pathway: sn-glycerol 3-phosphate from glycerol
Step 1 of 1: Glycerol kinase, gene glpK (TTE2002), UniProt Q8R8J4, EC 2.7.1.30
  glycerol + ATP = sn-glycerol 3-phosphate + ADP + H(+) [RHEA:21644]
  Regulation: Activated by phosphorylation and inhibited by fructose 1,6-bisphosphate (FBP).
  Evidence for the pathway: by sequence model

Pathway: glycerol degradation via glycerol kinase pathway (polyol metabolism) in Caldanaerobacter subterraneus subsp. tengcongensis (strain DSM 15242 / JCM 11007 / NBRC 100824 / MB4) (Thermoanaerobacter tengcongensis).
